Reaction: D-glucose [side 1] + plastoquinone-9 [side 2] = D-glucono-1,5-lactone [side 1] + plastoquinol-9 [side 2]
Mass and charge balanced. Transport between compartments.
Compounds:
- D-glucose (MNXM1364061; chebi:4167), C6H12O6, charge 0, SMILES OC[C@H]1OC(O)[C@H](O)[C@@H](O)[C@@H]1O
- plastoquinone-9 (MNXM732531; chebi:28377), C53H80O2, charge 0, SMILES CC(C)=CCC/C(C)=C/CC/C(C)=C/CC/C(C)=C/CC/C(C)=C/CC/C(C)=C/CC/C(C)=C/CC/C(C)=C/CC/C(C)=C/CC1=CC(=O)C(C)=C(C)C1=O
- D-glucono-1,5-lactone (MNXM1369177; chebi:16217), C6H10O6, charge 0, SMILES O=C1O[C@H](CO)[C@@H](O)[C@H](O)[C@H]1O
- plastoquinol-9 (MNXM6387; chebi:28026), C53H82O2, charge 0, SMILES CC(C)=CCC/C(C)=C/CC/C(C)=C/CC/C(C)=C/CC/C(C)=C/CC/C(C)=C/CC/C(C)=C/CC/C(C)=C/CC/C(C)=C/CC1=C(O)C(C)=C(C)C(O)=C1

The same reaction in each source database:
- MetaCyc: a plastoquinone [inside] + D-glucopyranose [outside] => a plastoquinol [inside] + D-glucono-1,5-lactone [outside]

Names: quinoprotein glucose dehydrogenase (PQQ, quinone)
EC numbers: 1.1.5.2 (quinoprotein glucose dehydrogenase (PQQ, quinone))
Source identifiers: MetaCyc RXN-24074
MetaNetX MNXR200525
